Causal activity model. Organism: Xenopus laevis.

1. activity of rab11a.L [mutant phenotype: PMID 40412385]
   part of: embryonic foregut morphogenesis [PMID 40412385]

2. activity of dnm2.L [mutant phenotype: PMID 40412385]
   part of: embryonic foregut morphogenesis [PMID 40412385]

Gene products: dnm2.L, rab11a.L

Model: Foregut morphogenesis in Xenopus